a 3-(all-trans-polyprenyl)benzene-1,2-diol (cpd43488) in ModelSEED biochemistry

Formed in:
- NADPH + O2 + H+ + a 2-all-trans-polyprenylphenol <=> H2O + NADP + a 3-(all-trans-polyprenyl)benzene-1,2-diol (rxn53988)
Consumed in:
- S-Adenosyl-L-methionine + a 3-(all-trans-polyprenyl)benzene-1,2-diol <=> S-Adenosyl-homocysteine + H+ + a 2-methoxy-6-(all-trans-polyprenyl)phenol (rxn50001)